OptFlux repository model iLB1027: Reactions with no subsystem (part 2 of 2)
Organism: an organism that the file does not name
403 reactions and 300 genes.

187. 1-deoxy-D-xylulose-5-phosphate reductoisomerase
   H+ + 1-Deoxy-D-xylulose 5-phosphate + NADPH <-> 2-C-Methyl-D-erythritol 4-phosphate + NADP+  (chloroplast)
   Genes: G_309037

188. Sphingolipid long chain base phosphohydrolase (sphinganine)
   Sphinganine 1-phosphate + H2O -> Sphinganine + Phosphate  (cytoplasm)
   Genes: G_309510 or G_311170

189. ATP:AMP phosphotransferase
   ATP + AMP -> 2 ADP  (cytoplasm)
   Genes: (G_310126 or G_308466) or G_302480

190. long-chain acyl-CoA synthetase (18:4(6Z,9Z,12Z,15Z))
   ATP + (6Z,9Z,12Z,15Z)-octadecatetraenoate + CoA -> AMP + Diphosphate + (6Z,9Z,12Z,15Z)-octadecatetraenoyl-CoA  (cytoplasm)
   Genes: G_310127 or G_301842

191. Adenylate cyclase
   ATP -> Diphosphate + 3,5-Cyclic AMP  (cytoplasm)
   Genes: G_303427

192. cAMP phosphodiesterase
   H2O + 3,5-Cyclic AMP -> H+ + AMP  (cytoplasm)
   Genes: G_306168

193. isopentenyl-diphosphate Delta-isomerase, chloroplast
   Isopentenyl diphosphate <-> Dimethylallyl diphosphate  (chloroplast)
   Genes: G_311976

194. fatty-acyl-ACP hydrolase (9Z n-C18:1)
   H2O + (9Z)-octadecenoyl-[acyl-carrier-protein] -> (9Z)-octadecenoic acid (C18:1) + H+ + Acyl-carrier protein  (chloroplast)
   Genes: G_309713

195. long-chain acyl-CoA synthetase (18:3(9Z,12Z,15Z))
   ATP + (9Z,12Z,15Z)-octadecatrienoic acid + CoA -> (9Z,12Z,15Z)-octadecatrienoyl-CoA + AMP + Diphosphate  (cytoplasm)
   Genes: G_310127 or G_301842

196. Carnitine acyltransferase (C18:3(9Z,12Z,15Z))
   (9Z,12Z,15Z)-octadecatrienoyl-CoA + L-Carnitine <-> (9Z,12Z,15Z)-octadecatrienoyl-l-carnitine + CoA  (cytoplasm)
   Genes: G_310576

197. GTP cyclohydrolase
   GTP + H2O -> H+ + 7,8-Dihydroneopterin 3-triphosphate + Formate  (cytoplasm)
   Genes: G_300395

198. 6-pyruvoyltetrahydropterin synthase
   7,8-Dihydroneopterin 3-triphosphate <-> 6-Pyruvoyltetrahydropterin + Triphosphate  (cytoplasm)
   Genes: G_305410

199. sepiapterin reductase
   2 H+ + 6-Pyruvoyltetrahydropterin + 2 NADPH <-> 2 NADP+ + Tetrahydrobiopterin  (cytoplasm)
   Genes: G_309911

200. Threonine-tRNA ligase, mitochondria
   tRNA(Thr) + ATP + L-Threonine -> L-Threonyl-tRNA(Thr) + AMP + Diphosphate  (mitochondrion)
   Genes: G_301517

201. Isocitrate dehydrogenase
   NAD+ + Isocitrate -> NADH + 2-Oxoglutarate + CO2  (mitochondrion)
   Genes: G_302582 or G_307816

202. Glutamine dehydrogenase (NAD), mitochondria
   L-Glutamate + H2O + NAD+ <-> NH4+ + NADH + 2-Oxoglutarate + H+  (mitochondrion)
   Genes: G_303778

203. ornithine aminotransferase
   Ornithine + 2-Oxoglutarate <-> L-Glutamate + L-Glutamate 5-semialdehyde  (mitochondrion)
   Genes: G_304073

204. glutamate semialdehyde degreadation, spontaneous
   L-Glutamate 5-semialdehyde <-> H2O + (S)-1-Pyrroline-5-carboxylate + H+  (mitochondrion)

205. 1-pyrroline-5-carboxylate dehydrogenase
   2 H2O + (S)-1-Pyrroline-5-carboxylate + NAD+ -> L-Glutamate + NADH + H+  (mitochondrion)
   Genes: G_309080

206. aspartate aminotransferase
   L-Aspartate + 2-Oxoglutarate <-> L-Glutamate + Oxaloacetate  (mitochondrion)
   Genes: G_307371 or G_304116

207. L-Isoleucine:2-oxoglutarate aminotransferase
   (S)-3-Methyl-2-oxopentanoic acid + L-Glutamate <-> L-Isoleucine + 2-Oxoglutarate  (mitochondrion)
   Genes: G_309461

208. 2-oxoglutarate dehydrogenase E1 component
   2-Oxoglutarate + Lipoamide + H+ -> S-Succinyldihydrolipoamide + CO2  (mitochondrion)
   Genes: G_300421

209. 2-oxoglutarate dehydrogenase E2 component
   S-Succinyldihydrolipoamide + CoA <-> Succinyl-CoA + Dihydrolipoamide  (mitochondrion)
   Genes: G_305180

210. Pyruvate dehydrogenase E3 reaction
   Dihydrolipoamide + NAD+ <-> NADH + Lipoamide + H+  (mitochondrion)
   Genes: G_305791

211. Pyruvate dehydrogenase E1 beta
   2-(alpha-Hydroxyethyl)thiamine diphosphate + Lipoamide -> S-Acetyldihydrolipoamide + Thiamin diphosphate  (mitochondrion)
   Genes: G_301929

212. Pyruvate dehydrogenase E1 alpha
   Pyruvate + Thiamin diphosphate + H+ -> 2-(alpha-Hydroxyethyl)thiamine diphosphate + CO2  (mitochondrion)
   Genes: G_302986

213. 3-oxoacid CoA-transferase
   Acetoacetate + Succinyl-CoA <-> Acetoacetyl-CoA + Succinate  (mitochondrion)
   Genes: G_309265

214. Succinyl-CoA ligase (ADP-forming)
   ATP + Succinate + CoA <-> Phosphate + ADP + Succinyl-CoA  (mitochondrion)
   Genes: G_311854 and G_304040

215. L-Valine:2-oxoglutarate aminotransferase
   2-Oxoglutarate + L-Valine <-> 3-Methyl-2-oxobutanoic acid + L-Glutamate  (mitochondrion)
   Genes: G_309461

216. Branched chain keto acid dehydrogenase; 2-methyl propanoyl-CoA forming
   3-Methyl-2-oxobutanoic acid + CoA + NAD+ -> NADH + CO2 + 2-Methylpropanoyl-CoA  (mitochondrion)
   Genes: ((G_309753 and G_310882) and G_305705) and G_305791

217. Isobutyryl-CoA dehydrogenase
   FAD, oxidized + 2-Methylpropanoyl-CoA -> 2-Methylprop-2-enoyl-CoA + FADH2, reduced  (mitochondrion)
   Genes: G_311943

218. 2-Methylprop-2-enoyl-CoA hydratase
   2-Methylprop-2-enoyl-CoA + H2O <-> (S)-3-Hydroxyisobutyryl-CoA  (mitochondrion)
   Genes: G_309435

219. 3-hydroxy isobutyryl-CoA hydrolase
   H2O + (S)-3-Hydroxyisobutyryl-CoA -> 3-Hydroxy-2-methylpropanoate + CoA + H+  (mitochondrion)
   Genes: G_308114

220. 3-hydroxy isobutyrate dehydrogenase
   3-Hydroxy-2-methylpropanoate + NAD+ <-> NADH + 2-Methyl-3-oxopropanoate + H+  (mitochondrion)
   Genes: G_305877 or G_307814

221. methylmalonate-semialdehyde dehydrogenase (acylating)
   CoA + NAD+ + 2-Methyl-3-oxopropanoate -> NADH + Propanoyl-CoA + CO2  (mitochondrion)
   Genes: G_307234

222. Glutamine synthetase, mitochondria
   NH4+ + L-Glutamate + ATP -> Phosphate + L-Glutamine + ADP + H+  (mitochondrion)
   Genes: G_310769

223. Glutamine dehydrogenase (NADP+), mitochondria
   L-Glutamate + H2O + NADP+ <-> NH4+ + NADPH + 2-Oxoglutarate + H+  (mitochondrion)
   Genes: G_300118

224. 4-aminobutyrate--2-oxoglutarate transaminase
   4-Aminobutanoate + 2-Oxoglutarate -> Succinate semialdehyde + L-Glutamate  (mitochondrion)
   Genes: G_302771

225. L-Leucine:2-oxoglutarate aminotransferase
   L-Glutamate + 4-Methyl-2-oxopentanoate <-> 2-Oxoglutarate + L-Leucine  (mitochondrion)
   Genes: G_309461

226. Succinate-semialdehyde dehydrogenase (NADP)
   Succinate semialdehyde + H2O + NADP+ -> Succinate + NADPH + 2 H+  (mitochondrion)
   Genes: G_308351

227. Succinate-semialdehyde dehydrogenase (NAD+)
   Succinate semialdehyde + H2O + NAD+ -> Succinate + NADH + 2 H+  (mitochondrion)
   Genes: G_308351

228. Ferredoxin:NADP reductase
   NADP+ + H+ + 2 Ferredoxin (reduced) [2Fe-2S] <-> 2 Ferredoxin (oxidized) [2Fe-2S] + NADPH  (cytoplasm)
   Genes: G_311127

229. enoyl-[acyl-carrier-protein] reductase (NADH) (n-C6:0)
   (2E)-hexenoyl-[acyl-carrier protein] + H+ + NADH -> NAD+ + Hexanoyl-[acyl-carrier protein] (C6:0)  (chloroplast)
   Genes: G_301328

230. 2,3-Diketo-5-methylthiopentyl-1-phosphate phosphohydrolase
   H2O + 2,3-Diketo-5-methylthiopentyl-1-phosphate -> 1,2-Dihydroxy-5-(methylthio)pent-1-en-3-one + Phosphate  (cytoplasm)
   Genes: G_311347

231. 1,2-dihydroxy-5-(methylthio)pent-1-en-3-one:oxygen oxidoreductase
   1,2-Dihydroxy-5-(methylthio)pent-1-en-3-one + Oxygen -> 4-Methylthio-2-oxobutanoic acid + 2 H+ + Formate  (cytoplasm)
   Genes: G_300839

232. Carnitine acetyltransferase
   Acetyl-l-carnitine + CoA <-> Acetyl-CoA + L-Carnitine  (cytoplasm)
   Genes: G_310576

233. Carnitine acyltransferase (C18:2(9Z,12Z))
   (9Z,12Z)-octadecadienoyl-CoA + L-Carnitine <-> (9Z,12Z)-octadecadienoyl-l-carnitine + CoA  (cytoplasm)
   Genes: G_310576

234. Carnitine acyltransferase (C14:0)
   Tetradecanoyl-CoA (C14:0) + L-Carnitine <-> CoA + Tetradecanoyl-L-carnitine  (cytoplasm)
   Genes: G_310576

235. alanine---glyoxylate aminotransferase
   Glyoxylate + L-Alanine -> Glycine + Pyruvate  (mitochondrion)
   Genes: G_301057

236. glycine hydroxymethyltransferase
   5,10-Methylenetetrahydrofolate + Glycine + H2O <-> 5,6,7,8-Tetrahydrofolate + L-Serine  (mitochondrion)
   Genes: G_309041

237. Sarcosine dehydrogenase
   5,6,7,8-Tetrahydrofolate + Sarcosine + FAD, oxidized -> 5,10-Methylenetetrahydrofolate + Glycine + FADH2, reduced  (mitochondrion)
   Genes: G_308331

238. Glycine cleavage system--Glycine synthase
   NH4+ + 5,10-Methylenetetrahydrofolate + NADH + CO2 <-> Glycine + 5,6,7,8-Tetrahydrofolate + NAD+  (mitochondrion)
   Genes: ((G_306182 and G_306675) and G_305791) and G_309516

239. Glycine-tRNA ligase, mitochondria
   tRNA(Gly) + ATP + Glycine -> Glycyl-tRNA(Gly) + AMP + Diphosphate  (mitochondrion)
   Genes: G_303818

240. 2-acetolactate pyruvate-lyase (carboxylating)
   2 Pyruvate + H+ -> (S)-2-Acetolactate + CO2  (mitochondrion)
   Genes: G_301747

241. 2,3-Dihydroxy-3-methylbutanoate:NADP+ oxidoreductase (isomerizing)
   (S)-2-Acetolactate + NADPH + H+ -> (R)-2,3-Dihydroxy-3-methylbutanoate + NADP+  (mitochondrion)
   Genes: G_304175

242. 2,3-dihydroxyisovalerate dehydratase
   (R)-2,3-Dihydroxy-3-methylbutanoate -> 3-Methyl-2-oxobutanoic acid + H2O  (mitochondrion)
   Genes: G_308092

243. lactate dehydrogenase
   D-Lactate + NAD+ <-> Pyruvate + NADH + H+  (mitochondrion)
   Genes: G_310393

244. Pyruvate carboxylase
   ATP + Pyruvate + Bicarbonate -> Phosphate + ADP + Oxaloacetate + H+  (mitochondrion)
   Genes: G_307208

245. GTP:Pyruvate 2-O-phosphotransferase
   H+ + Phosphoenolpyruvate + GDP -> GTP + Pyruvate  (cytoplasm)
   Genes: (G_301920 or G_311084) or G_300925

246. Enoyl-CoA hydratase (10:1)(2E)
   (2E)-decenoyl-CoA + H2O -> 3-hydroxydecanoyl-CoA  (mitochondrion)
   Genes: G_307969 or G_309435

247. 3-hydroxacyl-CoA dehydrogenase (10:0)
   3-hydroxydecanoyl-CoA + NAD+ -> 3-oxo-decanoyl-CoA + NADH + H+  (mitochondrion)
   Genes: (G_307969 or G_300949) or G_307814

248. Beta-ketoacyl CoA thiolase (10:0)
   3-oxo-decanoyl-CoA + CoA -> Octanoyl-CoA (C8:0) + Acetyl-CoA  (mitochondrion)
   Genes: G_302239 or G_306012

249. 3-(4-Hydroxyphenyl)pyruvate oxidoreductase
   3-(4-Hydroxyphenyl)pyruvate + NADH + H+ -> 3-(4-Hydroxyphenyl)lactate + NAD+  (mitochondrion)
   Genes: G_311856

250. 3-(4-Hydroxyphenyl)lactate hydro-lyase
   3-(4-Hydroxyphenyl)lactate -> 4-Coumarate + H2O  (mitochondrion)

251. p-coumaroyl-CoA formation
   4-Coumarate + ATP + CoA -> p-coumaroyl-CoA + AMP + Diphosphate  (mitochondrion)
   Genes: G_301271

252. 4-hydroxybenzoyl-CoA formation
   p-coumaroyl-CoA + H2O + CoA + NAD+ -> NADH + 4-Hydroxybenzoyl-CoA + Acetyl-CoA + H+  (mitochondrion)

253. 4-hydroxybenzoate formation
   H2O + 4-Hydroxybenzoyl-CoA -> CoA + 4-Hydroxybenzoate + H+  (mitochondrion)
   Genes: G_309650

254. proline dehydrogenase
   L-Proline + FAD, oxidized -> (S)-1-Pyrroline-5-carboxylate + FADH2, reduced + H+  (mitochondrion)
   Genes: G_300201 or G_306345

255. Lycopene cyclase (gamma-carotene producing)
   gamma-Carotene <-> Lycopene  (chloroplast)
   Genes: G_300741

256. alcohol dehydrogenase
   H+ + Acetaldehyde + NADPH -> NADP+ + Ethanol  (cytoplasm)
   Genes: G_310517 or G_303995

257. Dihydrofolate:NAD+ oxidoreductase
   H+ + NADH + Folate -> NAD+ + 7,8-Dihydrofolate  (cytoplasm)
   Genes: G_310971 or G_300412

258. 2"-Deoxyadenosine 5"-monophosphate phosphohydrolase
   dAMP + H2O <-> Phosphate + Deoxyadenosine  (cytoplasm)
   Genes: G_305003 or G_304984

259. Adenosine deaminase
   H+ + Deoxyadenosine + H2O -> NH4+ + Deoxyinosine  (cytoplasm)
   Genes: G_304556

260. Carbonic anhydrase, mitochondrial
   Bicarbonate + H+ <-> H2O + CO2  (mitochondrion)
   Genes: G_311877 or G_306371

261. AMP-5"-nucleotidase
   AMP + H2O -> Phosphate + Adenosine  (cytoplasm)
   Genes: G_305003 or G_304984

262. Adenosine kinase
   ATP + Adenosine -> ADP + H+ + AMP  (cytoplasm)
   Genes: G_311252

263. Adenosine deaminase
   H+ + H2O + Adenosine -> Inosine + NH4+  (cytoplasm)
   Genes: G_304556

264. Carbonic anhydrase, chloroplast
   H+ + Bicarbonate <-> CO2 + H2O  (chloroplast)
   Genes: (((((G_303871 or G_311660) or G_300968) or G_306874) or G_311919) or G_303635) or G_304857

265. Glutathione-disulfide reductase (NADP), mitochondria
   NADPH + Glutathione disulfide, oxidized + H+ -> 2 Glutathione, reduced + NADP+  (mitochondrion)
   Genes: G_310104

266. Isopropyl-3-oxosuccinate degredation (spontaneous)
   3-Carboxy-4-methyl-2-oxopentanoate + H+ -> 4-Methyl-2-oxopentanoate + CO2  (mitochondrion)

267. Branched chain keto acid dehydrogenase; 3-methyl butanoyl-CoA forming
   4-Methyl-2-oxopentanoate + CoA + NAD+ -> 3-Methylbutanoyl-CoA + NADH + CO2  (mitochondrion)
   Genes: ((G_309753 and G_310882) and G_305705) and G_305791

268. Isovaleryl-CoA dehydrogenase
   3-Methylbutanoyl-CoA + FAD, oxidized -> 3-Methylcrotonyl-CoA + FADH2, reduced  (mitochondrion)
   Genes: G_308667

269. Glutathione-disulfide reductase (NADP)
   H+ + NADPH + Glutathione disulfide, oxidized -> NADP+ + 2 Glutathione, reduced  (cytoplasm)
   Genes: G_310104

270. Glutathione-disulfide reductase (NADP), chloroplast
   Glutathione disulfide, oxidized + H+ + NADPH -> NADP+ + 2 Glutathione, reduced  (chloroplast)
   Genes: G_310104

271. NADPH-dependent thioredoxin reductase 3
   Thioredoxin disulfide, oxidized + H+ + NADPH -> Thioredoxin, reduced + NADP+  (chloroplast)
   Genes: G_308566

272. AMP deaminase
   H+ + AMP + H2O -> NH4+ + IMP  (cytoplasm)
   Genes: G_301444

273. 5-methyltetrahydrofolate:NAD+ oxidoreductase
   H+ + NADH + 5,10-Methylenetetrahydrofolate -> NAD+ + 5-Methyltetrahydrofolate  (cytoplasm)
   Genes: G_310438 or G_301061

274. long-chain acyl-CoA synthetase (20:4(5Z,8Z,11Z,14Z))
   ATP + CoA + (5Z,8Z,11Z,14Z)-eicosatetraenoic acid -> AMP + Diphosphate + (5Z,8Z,11Z,14Z)-eicosatetraenoyl-CoA  (cytoplasm)
   Genes: G_310127 or G_301842

275. enoyl-[acyl-carrier-protein] reductase (NADH) (n-C14:0)
   H+ + (2E)-tetradecenoyl-[acyl-carrier protein] + NADH -> Myristoyl-[acyl-carrier protein] (C14:0) + NAD+  (chloroplast)
   Genes: G_301328

276. fatty-acyl-ACP hydrolase (n-C14:0)
   Myristoyl-[acyl-carrier protein] (C14:0) + H2O -> Tetradecanoate (C14:0) + H+ + Acyl-carrier protein  (chloroplast)
   Genes: G_309713

277. Mevalonate kinase
   (R)-Mevalonate + ATP -> ADP + H+ + (R)-5-Phosphomevalonate  (cytoplasm)
   Genes: G_310900

278. Delta-3(Z)-Delta-2(E)-enoyl-CoA isomerase (12:1(3Z))
   (3Z)-dodecenoyl-CoA -> (2E)-dodecenoyl-CoA  (mitochondrion)
   Genes: G_301332

279. Enoyl-CoA hydratase (12:1)(2E)
   (2E)-dodecenoyl-CoA + H2O -> 3-hydroxydodecanoyl-CoA  (mitochondrion)
   Genes: G_307969 or G_309435

280. 3-hydroxacyl-CoA dehydrogenase (12:0)
   3-hydroxydodecanoyl-CoA + NAD+ -> 3-oxo-dodecanoyl-CoA + NADH + H+  (mitochondrion)
   Genes: (G_307969 or G_300949) or G_307814

281. Beta-ketoacyl CoA thiolase (12:0)
   3-oxo-dodecanoyl-CoA + CoA -> Decanoyl-CoA + Acetyl-CoA  (mitochondrion)
   Genes: G_302239 or G_306012

282. ATP:UDP phosphotransferase
   ATP + UDP -> ADP + UTP  (cytoplasm)
   Genes: G_306883 or G_310484

283. UTP phosphohydrolase
   UTP + H2O -> H+ + UDP + Phosphate  (cytoplasm)
   Genes: G_311712 or G_311791

284. UTP:ammonia ligase (ADP-forming)
   ATP + UTP + NH4+ -> ADP + 2 H+ + Phosphate + CTP  (cytoplasm)
   Genes: G_307308

285. CTP phosphohydrolase
   H2O + CTP -> H+ + Phosphate + CDP  (cytoplasm)
   Genes: G_311712 or G_311791

286. CDP phosphohydrolase
   CDP + H2O -> CMP + H+ + Phosphate  (cytoplasm)
   Genes: G_311712 or G_311791

287. ATP:CDP phosphotransferase
   ATP + CDP -> ADP + CTP  (cytoplasm)
   Genes: G_306883 or G_310484

288. CTP: phosphatidylcholine cytidylyltransferase
   H+ + CTP + Choline phosphate -> Diphosphate + CDP-choline  (cytoplasm)
   Genes: G_307727

289. Biomass component: RNA
   0.7997 ATP + 0.7997 UTP + 0.7612 GTP + 0.7612 CTP -> Biomass: RNA + 3.1217 Diphosphate  (cytoplasm)

290. 2'-Deoxycytidine diphosphate:oxidized-thioredoxin 2'-oxidoreductase
   CDP + Thioredoxin, reduced -> Thioredoxin disulfide, oxidized + dCDP + H2O  (cytoplasm)
   Genes: (G_300705 and G_300818) and G_308782

291. Thioredoxin-disulfide reductase
   Thioredoxin disulfide, oxidized + H+ + NADPH -> NADP+ + Thioredoxin, reduced  (cytoplasm)
   Genes: G_306448

292. 2'-Deoxyadenosine 5'-diphosphate:oxidized-thioredoxin 2'-oxidoreductase
   ADP + Thioredoxin, reduced -> Thioredoxin disulfide, oxidized + dADP + H2O  (cytoplasm)
   Genes: (G_300705 and G_300818) and G_308782

293. Nucleoside-diphosphate kinase
   ATP + dADP -> ADP + dATP  (cytoplasm)
   Genes: G_310484 or G_306883

294. 2'-Deoxyguanosine 5'-diphosphate:oxidized-thioredoxin 2'-oxidoreductase
   GDP + Thioredoxin, reduced -> Thioredoxin disulfide, oxidized + dGDP + H2O  (cytoplasm)
   Genes: (G_300705 and G_300818) and G_308782

295. ATP:dGDP phosphotransferase
   ATP + dGDP -> ADP + dGTP  (cytoplasm)
   Genes: G_310484 or G_306883

296. 2"-Deoxyguanosine 5"-triphosphate diphosphohydrolase
   dGTP + H2O -> H+ + Diphosphate + dGMP  (cytoplasm)
   Genes: G_309324

297. 2"-Deoxyguanosine 5"-monophosphate phosphohydrolase
   dGMP + H2O <-> Phosphate + Deoxyguanosine  (cytoplasm)
   Genes: G_305003 or G_304984

298. ATP:dGMP phosphotransferase
   ATP + dGMP -> ADP + dGDP  (cytoplasm)
   Genes: G_307803 or G_301648

299. UTP:alpha-D-glucose-1-phosphate uridylyltransferase
   H+ + D-Glucose 1-phosphate + UTP -> Diphosphate + UDP-glucose  (cytoplasm)
   Genes: G_303943

300. Biomass component: Carbohydrates
   0.4968 UDP-beta-L-rhamnose + 0.2126 UDP-L-arabinose + 0.1256 GDP-mannose-2-sulfate + 0.9697 UDP-alpha-D-galactose + 0.5039 UDP-D-xylose + 0.3533 UDP-glucuronate + 1.8039 UDP-glucose + 0.2729 GDP-L-fucose + 1.548 GDP-mannose -> 6.2866 H+ + 4.3401 UDP + 1.9465 GDP + biomass: carbohydrates  (cytoplasm)

301. UDP-galactose 4-epimerase
   UDP-glucose <-> UDP-alpha-D-galactose  (cytoplasm)
   Genes: G_308013

302. UDP-glucose 6-dehydrogenase
   2 NAD+ + UDP-glucose + H2O -> 3 H+ + 2 NADH + UDP-glucuronate  (cytoplasm)
   Genes: G_307588

303. UTP pyrophosphohydrolase
   UTP + H2O -> H+ + Diphosphate + UMP  (cytoplasm)
   Genes: G_309324

304. Uridine 5"-monophosphate phosphohydrolase
   H2O + UMP -> Uridine + Phosphate  (cytoplasm)
   Genes: G_305003

305. GTP:uridine 5"-phosphotransferase
   Uridine + GTP -> H+ + GDP + UMP  (cytoplasm)
   Genes: G_305534

306. ITP:uridine 5"-phosphotransferase
   ITP + Uridine -> H+ + IDP + UMP  (cytoplasm)
   Genes: G_305534

307. ATP:IDP phosphotransferase
   ATP + IDP -> ITP + ADP  (cytoplasm)
   Genes: G_310484 or G_306883

308. Inosine 5"-triphosphate pyrophosphohydrolase
   ITP + H2O -> H+ + Diphosphate + IMP  (cytoplasm)
   Genes: G_309324

309. ITP-apyrase
   H+ + IDP + Phosphate -> ITP + H2O  (cytoplasm)
   Genes: G_304114

310. ATP:uridine 5"-phosphotransferase
   ATP + Uridine -> ADP + H+ + UMP  (cytoplasm)
   Genes: G_305534

311. Phosphatidate phosphatase(18:2(9Z,12Z)/18:2(9Z,12Z))
   1-9,12-octadecadienoyl-2-9,12-octadecadienoyl-sn-glycerol-3-phosphate + H2O -> 1,2-Diacyl-sn-glycerol(18:2(9Z,12Z)/18:2(9Z,12Z)) + Phosphate  (cytoplasm)
   Genes: (G_309510 or G_302974) or G_311170

312. L-tryptophan indole-lyase (deaminating)
   L-Tryptophan + H2O -> Indole + NH4+ + Pyruvate  (cytoplasm)
   Genes: G_307160

313. very long-chain acyl-CoA synthetase (24:0)
   ATP + Tetracosanoate (C24:0) + CoA -> AMP + Diphosphate + Tetracosanoyl-CoA  (cytoplasm)
   Genes: G_310127 or G_301842

314. Adenosine phosphosulfate kinase
   ATP + Adenylyl sulfate -> 3-Phosphoadenylyl sulfate + H+ + ADP  (chloroplast)
   Genes: G_307112

315. phosphogluconate dehydrogenase
   NADP+ + 6-Phospho-D-gluconate -> CO2 + D-Ribulose 5-phosphate + NADPH  (cytoplasm)
   Genes: G_305840

316. phosphogluconate dehydrogenase
   6-Phospho-D-gluconate + NADP+ -> CO2 + D-Ribulose 5-phosphate + NADPH  (chloroplast)
   Genes: G_305840

317. Phosphoribulokinase
   D-Ribulose 5-phosphate + ATP -> D-Ribulose 1,5-bisphosphate + H+ + ADP  (chloroplast)
   Genes: G_307589

318. Ribulose-1,5-bisphosphate oxygenase
   D-Ribulose 1,5-bisphosphate + Oxygen -> 3-Phospho-D-glycerate + 2 H+ + 2-Phosphoglycolate  (chloroplast)
   Genes: G_500078 and G_500079

319. Ribulose-1,5-bisphosphate carboxylase
   CO2 + D-Ribulose 1,5-bisphosphate + H2O -> 2 3-Phospho-D-glycerate + 2 H+  (chloroplast)
   Genes: G_500078 and G_500079

320. ATP:Sulfate adenylyltransferase
   Sulfate + H+ + ATP -> Adenylyl sulfate + Diphosphate  (cytoplasm)
   Genes: G_307974

321. Ferredoxin-Nitrite Reductase
   8 H+ + Nitrite + 6 Ferredoxin (reduced) [2Fe-2S] -> 6 Ferredoxin (oxidized) [2Fe-2S] + NH4+ + 2 H2O  (cytoplasm)
   Genes: G_308097

322. Lysine-tRNA ligase
   tRNA(Lys) + L-Lysine + ATP -> L-Lysyl-tRNA + AMP + Diphosphate  (mitochondrion)
   Genes: G_308941

323. S-adenosylmethioninamine:spermidine 3-aminopropyltransferase
   S-Adenosylmethioninamine + Spermidine -> H+ + 5'-Methylthioadenosine + Spermine  (cytoplasm)
   Genes: G_309404 or G_308399

324. GDP phosphohydrolase
   GDP + H2O -> H+ + GMP + Phosphate  (cytoplasm)
   Genes: G_304114

325. Enoyl-CoA hydratase (18:1(2E))
   (2E)-octadecenoyl-CoA + H2O -> 3-hydroxyoctadecanoyl-CoA  (peroxisome)
   Genes: G_301053

326. 3-hydroxacyl-CoA dehydrogenase (18:0)
   3-hydroxyoctadecanoyl-CoA + NAD+ -> H+ + 3-oxo-octadecanoyl-CoA + NADH  (peroxisome)
   Genes: G_301053

327. Beta-ketoacyl CoA thiolase (18:0)
   CoA + 3-oxo-octadecanoyl-CoA -> Acetyl-CoA + Palmitoyl-CoA (C16:0)  (peroxisome)
   Genes: G_308061

328. Carnitine acyltransferase (Acetyl-CoA)
   L-Carnitine + Acetyl-CoA -> CoA + Acetyl-l-carnitine  (peroxisome)
   Genes: G_304630

329. Acyl-CoA oxidase (16:0)
   FAD, oxidized + Palmitoyl-CoA (C16:0) -> FADH2, reduced + (2E)-hexadecenoyl-CoA  (peroxisome)
   Genes: G_301799

330. Enoyl-CoA hydratase (16:1(2E))
   H2O + (2E)-hexadecenoyl-CoA -> 3-hydroxyhexadecanoyl-CoA  (peroxisome)
   Genes: G_301053

331. 3-hydroxacyl-CoA dehydrogenase (16:0)
   NAD+ + 3-hydroxyhexadecanoyl-CoA -> H+ + 3-oxo-hexadecanoyl-CoA + NADH  (peroxisome)
   Genes: G_301053

332. Beta-ketoacyl CoA thiolase (16:0)
   CoA + 3-oxo-hexadecanoyl-CoA -> Tetradecanoyl-CoA (C14:0) + Acetyl-CoA  (peroxisome)
   Genes: G_308061

333. Acyl-CoA oxidase (14:0)
   Tetradecanoyl-CoA (C14:0) + FAD, oxidized -> (2E)-tetradecenoyl-CoA + FADH2, reduced  (peroxisome)
   Genes: G_301799

334. Enoyl-CoA hydratase (14:1(2E))
   (2E)-tetradecenoyl-CoA + H2O -> 3-hydroxytetradecanoyl-CoA  (peroxisome)
   Genes: G_301053

335. 3-hydroxacyl-CoA dehydrogenase (14:0)
   3-hydroxytetradecanoyl-CoA + NAD+ -> 3-oxo-tetradecanoyl-CoA + H+ + NADH  (peroxisome)
   Genes: G_301053

336. Beta-ketoacyl CoA thiolase (14:0)
   3-oxo-tetradecanoyl-CoA + CoA -> Acetyl-CoA + Dodecanoyl-CoA (C12:0)  (peroxisome)
   Genes: G_308061

337. Acyl-CoA oxidase (12:0)
   FAD, oxidized + Dodecanoyl-CoA (C12:0) -> FADH2, reduced + (2E)-dodecaenoyl-CoA  (peroxisome)
   Genes: G_301799

338. Enoyl-CoA hydratase (12:1(2E))
   H2O + (2E)-dodecaenoyl-CoA -> 3-hydroxydodecanoyl-CoA  (peroxisome)
   Genes: G_301053

339. 3-hydroxacyl-CoA dehydrogenase (12:0)
   NAD+ + 3-hydroxydodecanoyl-CoA -> H+ + 3-oxo-dodecanoyl-CoA + NADH  (peroxisome)
   Genes: G_301053

340. Beta-ketoacyl CoA thiolase (12:0)
   3-oxo-dodecanoyl-CoA + CoA -> Acetyl-CoA + Decanoyl-CoA  (peroxisome)
   Genes: G_308061

341. Acyl-CoA oxidase (10:0)
   FAD, oxidized + Decanoyl-CoA -> FADH2, reduced + (2E)-decenoyl-CoA  (peroxisome)
   Genes: G_301799

342. Enoyl-CoA hydratase (10:1(2E))
   H2O + (2E)-decenoyl-CoA -> 3-hydroxydecanoyl-CoA  (peroxisome)
   Genes: G_301053

343. 3-hydroxacyl-CoA dehydrogenase (10:0)
   3-hydroxydecanoyl-CoA + NAD+ -> H+ + 3-oxo-decanoyl-CoA + NADH  (peroxisome)
   Genes: G_301053

344. Beta-ketoacyl CoA thiolase (10:0)
   3-oxo-decanoyl-CoA + CoA -> Acetyl-CoA + Octanoyl-CoA (C8:0)  (peroxisome)
   Genes: G_308061

345. Cytosine deaminase
   H+ + H2O + Cytosine -> Uracil + NH4+  (cytoplasm)
   Genes: G_301530

346. 2-dehydropantoate 2-reductase
   2-Dehydropantoate + NADPH + H+ <-> (R)-Pantoate + NADP+  (mitochondrion)
   Genes: G_311089

347. Hypoxanthine dehydrogenase
   NAD+ + Hypoxanthine + H2O -> Xanthine + H+ + NADH  (cytoplasm)
   Genes: G_305124

348. Xanthine dehydrogenase
   Xanthine + Oxygen + H2O -> Hydrogen peroxide + Urate  (cytoplasm)
   Genes: G_305124

349. ATP:GDP phosphotransferase
   ATP + GDP -> ADP + GTP  (cytoplasm)
   Genes: G_310484 or G_306883

350. Delta-tocopherol cyclase
   2-Methyl-6-phytylquinol -> delta_tocopherol  (chloroplast)
   Genes: G_306194

351. Phenylalanine-tRNA ligase, mitochondrial
   tRNA(Phe) + L-Phenylalanine + ATP -> AMP + L-Phenylalanyl-tRNA(Phe) + Diphosphate  (mitochondrion)
   Genes: G_311876

352. Phosphopantothenoylcysteine decarboxylase
   (R)-4'-Phosphopantothenoyl-L-cysteine + H+ -> CO2 + Pantetheine 4-phosphate  (mitochondrion)
   Genes: G_301319

353. Xylose isomerase
   D-Xylose <-> D-Xylulose  (cytoplasm)
   Genes: G_305244

354. long-chain acyl-CoA synthetase (18:2(9Z)(12Z))
   ATP + (9Z,12Z)-octadecadienoate + CoA -> AMP + Diphosphate + (9Z,12Z)-octadecadienoyl-CoA  (cytoplasm)
   Genes: G_310127 or G_301842

355. UDP phosphohydrolase
   UDP + H2O -> H+ + Phosphate + UMP  (cytoplasm)
   Genes: G_311712 or G_311791

356. UDP-xylose 4-epimerase
   UDP-D-xylose <-> UDP-L-arabinose  (cytoplasm)
   Genes: G_308013

357. enoyl-[acyl-carrier-protein] reductase (NADH) (n-C4:0)
   (2E)-butenoyl-[acyl-carrier protein] + H+ + NADH -> Butyryl-[acyl-carrier protein] + NAD+  (chloroplast)
   Genes: G_301328

358. ADP phosphohydrolase
   ADP + H2O -> H+ + AMP + Phosphate  (cytoplasm)
   Genes: G_304114

359. ATP:CMP phosphotransferase
   CMP + ATP -> ADP + CDP  (cytoplasm)
   Genes: G_306186

360. D-fructose-6-phosphate D-erythrose-4-phosphate-lyase
   D-Fructose 6-phosphate + Phosphate -> Acetyl phosphate + D-Erythrose 4-phosphate + H2O  (cytoplasm)
   Genes: G_308127

361. fatty-acyl-ACP hydrolase (9Z, n-C16:1)
   (9Z)-hexadecenoyl-[acyl-carrier protein] + H2O -> H+ + Acyl-carrier protein + (9Z)-hexadecenoate  (chloroplast)
   Genes: G_309713

362. Prephenate dehydratase
   H+ + Prephenate -> CO2 + Phenylpyruvate + H2O  (cytoplasm)
   Genes: G_304413

363. Nucleoside-triphosphate diphosphatase (GTP)
   GTP + H2O -> H+ + GMP + Diphosphate  (cytoplasm)
   Genes: G_309324

364. Nicotinate-nucleotide adenylyltransferase
   H+ + ATP + Nicotinate D-ribonucleotide -> Diphosphate + Deamino-NAD+  (cytoplasm)

365. NAD synthase (glutamine-hydrolysing)
   ATP + L-Glutamine + Deamino-NAD+ + H2O -> NAD+ + H+ + AMP + Diphosphate + L-Glutamate  (cytoplasm)
   Genes: G_301802

366. dCMP aminohydrolase
   H+ + dCMP + H2O -> dUMP + NH4+  (cytoplasm)
   Genes: G_304891

367. O-acetyl-L-homoserine acetate-lyase
   Hydrogen sulfide + O-Acetyl-L-homoserine -> L-Homocysteine + Acetate  (cytoplasm)
   Genes: G_300089

368. Betaine-aldehyde dehydrogenase (NAD+)
   NAD+ + Betaine aldehyde + H2O -> 2 H+ + NADH + Betaine  (cytoplasm)
   Genes: G_306908

369. Enoyl-CoA hydratase (6:1)(2E)
   H2O + (2E)-hexenoyl-CoA -> 3-hydroxyhexanoyl-CoA  (mitochondrion)
   Genes: G_307969 or G_309435

370. 3-hydroxacyl-CoA dehydrogenase (6:0)
   NAD+ + 3-hydroxyhexanoyl-CoA -> NADH + 3-oxo-hexanoyl-CoA + H+  (mitochondrion)
   Genes: (G_307969 or G_300949) or G_307814

371. Beta-ketoacyl CoA thiolase (6:0)
   CoA + 3-oxo-hexanoyl-CoA -> Acetyl-CoA + Butanoyl-CoA  (mitochondrion)
   Genes: G_302239 or G_306012

372. Butanoyl-CoA dehydrogenase
   FAD, oxidized + Butanoyl-CoA -> FADH2, reduced + (2E)-butenoyl-CoA (Crotonyl-CoA)  (mitochondrion)
   Genes: G_311943

373. (S)-3-hydroxybutanoyl-CoA hydro-lyase (4:0)
   H2O + (2E)-butenoyl-CoA (Crotonyl-CoA) -> 3-hydroxybutanoyl-CoA  (mitochondrion)
   Genes: G_307969 or G_309435

374. 3-hydroxbutanoyl-CoA dehydrogenase (4:0)
   3-hydroxybutanoyl-CoA + NAD+ -> Acetoacetyl-CoA + NADH + H+  (mitochondrion)
   Genes: G_300949 or G_307814

375. Biomass component: Chlorophylls and pigments
   0.0116 Diadinoxanthin + 0.6267 Chlorophyll a + 0.1033 Chlorophyll c2 + 0.4821 Fucoxanthin + 0.047 Chlorophyll c1 + 0.0461 beta-Carotene -> biomass: chlorophylls and pigments  (chloroplast)

376. Geranyl pyrophosphate synthase
   Isopentenyl diphosphate + Dimethylallyl diphosphate -> Diphosphate + Geranyl diphosphate  (cytoplasm)
   Genes: G_300306 or G_300306

377. Farnesyl pyrophosphate synthase
   Isopentenyl diphosphate + Geranyl diphosphate -> Diphosphate + trans,trans-Farnesyl diphosphate  (cytoplasm)
   Genes: G_300306 or G_300306

378. Geranylgeranyl diphosphate synthase
   Isopentenyl diphosphate + trans,trans-Farnesyl diphosphate -> Diphosphate + Geranylgeranyl diphosphate  (cytoplasm)
   Genes: G_300306 or G_300306

379. Protoheme IX farnesyltransferase
   trans,trans-Farnesyl diphosphate + H2O + Heme <-> Diphosphate + Heme O  (cytoplasm)
   Genes: G_307520

380. inositol-pentakisphosphate 2-kinase
   ATP + 1D-myo-Inositol 1,3,4,5,6-pentakisphosphate -> ADP + H+ + D-myo-inositol 1,2,3,4,5,6-pentakiphosphate  (cytoplasm)
   Genes: G_308911

381. Isocitrate dehydrogenase
   NADP+ + Isocitrate -> NADPH + 2-Oxoglutarate + CO2  (mitochondrion)
   Genes: G_302582 or G_307816

382. ATP citrate synthase
   ATP + CoA + Citrate -> ADP + Oxaloacetate + Acetyl-CoA + Phosphate  (cytoplasm)
   Genes: G_301890

383. Sphingolipid long chain base phosphohydrolase (sphingosine)
   Sphingosine 1-phosphate + H2O -> Phosphate + Sphingosine  (cytoplasm)
   Genes: G_309510 or G_311170

384. long-chain acyl-CoA synthetase (14:0)
   ATP + CoA + Tetradecanoate (C14:0) -> AMP + Diphosphate + Tetradecanoyl-CoA (C14:0)  (cytoplasm)
   Genes: G_310127 or G_301842

385. Pyruvate dehydrogenase E3 reaction
   Dihydrolipoamide + NAD+ <-> Lipoamide + H+ + NADH  (chloroplast)
   Genes: G_302929

386. Glycerol-3-galactose galactohydrolase
   3-beta-D-Galactosyl-sn-glycerol + H2O -> Glycerol + D-Galactose  (cytoplasm)
   Genes: G_303899

387. ATP:dAMP phosphotransferase
   dAMP + ATP -> ADP + dADP  (cytoplasm)
   Genes: (G_310126 or G_308466) or G_302480

388. Pyrophosphate-fructose 6-phosphate 1-phosphotransferase
   Diphosphate + D-Fructose 6-phosphate <-> H+ + D-Fructose 1,6-bisphosphate + Phosphate  (cytoplasm)
   Genes: G_307263

389. Valine-tRNA ligase, chloroplast
   L-Valine + tRNA(Val) + ATP -> L-Valyl-tRNA(Val) + Diphosphate + AMP  (chloroplast)
   Genes: G_302364

390. Cytidine-5"-monophosphate phosphohydrolase
   CMP + H2O -> Phosphate + Cytidine  (cytoplasm)
   Genes: G_305003

391. GTP:cytidine 5"-phosphotransferase
   Cytidine + GTP -> CMP + H+ + GDP  (cytoplasm)
   Genes: G_305534

392. ATP:cytidine 5"-phosphotransferase
   ATP + Cytidine -> CMP + ADP + H+  (cytoplasm)
   Genes: G_305534

393. Enoyl-CoA hydratase (8:1)(2E)
   (2E)-octenoyl-CoA + H2O -> 3-hydroxyoctanoyl-CoA  (mitochondrion)
   Genes: G_307969 or G_309435

394. 3-hydroxacyl-CoA dehydrogenase (8:0)
   3-hydroxyoctanoyl-CoA + NAD+ -> NADH + 3-oxo-octanoyl-CoA + H+  (mitochondrion)
   Genes: (G_307969 or G_300949) or G_307814

395. Beta-ketoacyl CoA thiolase (8:0)
   CoA + 3-oxo-octanoyl-CoA -> Acetyl-CoA + Hexanoyl-CoA  (mitochondrion)
   Genes: G_302239 or G_306012

396. aspartate---ammonia ligase
   ATP + NH4+ + L-Aspartate -> H+ + AMP + Diphosphate + L-Asparagine  (cytoplasm)
   Genes: G_303643 or G_307824

397. asparaginase
   L-Asparagine + H2O -> NH4+ + L-Aspartate  (cytoplasm)
   Genes: G_300115

398. asparagine synthetase
   ATP + L-Glutamine + L-Aspartate + H2O -> H+ + AMP + Diphosphate + L-Asparagine + L-Glutamate  (cytoplasm)
   Genes: G_305454

399. ATP:pyridoxamine 5-phosphotransferase
   Pyridoxamine + ATP -> ADP + H+ + Pyridoxamine phosphate  (cytoplasm)
   Genes: G_304972

400. Pyridoxamine-5-phosphate phosphohydrolase
   Pyridoxamine phosphate + H2O -> Pyridoxamine + Phosphate  (cytoplasm)
   Genes: G_302248 or G_302054

401. Pyridoxamine:oxygen oxidoreductase (deaminating)
   Pyridoxamine + Oxygen + H2O -> Hydrogen peroxide + NH4+ + Pyridoxal  (cytoplasm)
   Genes: G_310444

402. Diacylglycerol kinase(16:1(9Z)/16:1(9Z))
   ATP + 1,2-Diacyl-sn-glycerol(16:1(9Z)/16:1(9Z)) -> ADP + H+ + 1-9-hexadecenoyl-2-9-hexadecenoyl-sn-glycerol-3-phosphate  (cytoplasm)
   Genes: G_306525

403. Phosphatidate phosphatase (16:1(9Z)/16:1(9Z))
   1-9-hexadecenoyl-2-9-hexadecenoyl-sn-glycerol-3-phosphate + H2O -> Phosphate + 1,2-Diacyl-sn-glycerol(16:1(9Z)/16:1(9Z))  (cytoplasm)
   Genes: (G_309510 or G_302974) or G_311170